ALOX12, arachidonate 12-lipoxygenase (Macaca mulatta)

Lipid-related gene in the LIPID MAPS Proteome Database (LMP013778). Gene ID 713748. UniProt F7GAZ2.

Alternate names: arachidonate 12-lipoxygenase;
Map Location: chromosome:16
Cofactor: Note=Iron. ;
Similarity: Belongs to the lipoxygenase family.
Similarity: Contains PLAT domain.
Similarity: Contains lipoxygenase domain.
KEGG pathways: Arachidonic acid metabolism; Inflammatory mediator regulation of TRP channels; Metabolic pathways; Serotonergic synapse
GO function: arachidonate 12-lipoxygenase activity (IEA); iron ion binding (IEA); linoleate 13S-lipoxygenase activity (IEA)
GO process: arachidonic acid metabolic process (IEA); cellular component movement (IEA); establishment of skin barrier (IEA); fatty acid oxidation (IEA); leukotriene A4 metabolic process (IEA); linoleic acid metabolic process (IEA); lipoxin A4 biosynthetic process (IEA); lipoxin B4 biosynthetic process (IEA); lipoxygenase pathway (IEA); negative regulation of muscle cell apoptotic process (IEA); negative regulation of platelet aggregation (IEA); positive regulation of angiogenesis (IEA); positive regulation of cell adhesion (IEA); positive regulation of cell growth (IEA); positive regulation of cell migration (IEA); positive regulation of cell proliferation (IEA)
GO component: cytosol (IEA); extracellular vesicular exosome (IEA); sarcolemma (IEA)
Domains: Lipase/lipooxygenase, PLAT/LH2; Lipoxygenase; Lipoxygenase, C-terminal; Lipoxygenase, conserved site; Lipoxygenase, iron binding site; Lipoxygenase, mammalian; PLAT/LH2 domain